Organism: Homo sapiens
Source: miRTarBase
Content: experimentally tested microRNA to target interactions; genes are those of the organism named

Repressed targets with strong evidence (9):
- DKK3 (dickkopf Wnt signaling pathway inhibitor 3): PAR-CLIP, HITS-CLIP, luciferasereporterassay, westernblotting, qrt-pcr; PMID 32772782
- GSK3B (glycogen synthase kinase 3 beta): Luciferase reporter assay, Western blot; PMID 25844602
- IFI27 (interferon alpha inducible protein 27): Flow, Luciferase reporter assay, qRT-PCR, Western blot (site AGCCCTCGCCCTGCAGAGAAAGA); Flow, Immunofluorescence, Luciferase reporter assay, qRT-PCR, Western blot; Luciferase reporter assay, Western blotting, qRT-PCR (site UGCCCCUCGCCCUGCAGAGAAGA); PMID 24970806, 24727952, 35974384
- KNG1 (kininogen 1): Luciferase reporter assay, Western blotting, Immunoprecipitaion (IP), Immunohistochemistry (IHC), qRT-PCR, Flow cytometry (site GGATAGAATTTAAATAGA GAAGA-); PMID 36550594
- NFKBIA (NFKB inhibitor alpha): Luciferase reporter assay, Microarray, Western blot; PMID 27440900
- SFRP4 (secreted frizzled related protein 4): Luciferase reporter assay, Western blot; PMID 25844602
- SMAD4 (SMAD family member 4): Luciferase reporter assay (site ....CTTA...GTGAGAAGAT...); PMID 36060794
- TLE1 (TLE family member 1, transcriptional corepressor): Luciferase reporter assay, Western blot; PMID 25844602
- TWIST1 (twist family bHLH transcription factor 1): Luciferase reporter assay, Western blotting, qRT-PCR (site AUGUCAUUGUUUCCAGAGAAGG); PMID 34164767

Tested and not found to be a functional target (1):
- CDKN1A (cyclin dependent kinase inhibitor 1A): qRT-PCR, Luciferase reporter assay, Western blot; PMID 20190813

Weak evidence from CLASH, PMID 23622248 (3):
- GTPBP2 (GTP binding protein 2)
- FASN (fatty acid synthase)
- HSPA4 (heat shock protein family A (Hsp70) member 4)

Weak evidence from HITS-CLIP, PMID 19536157 (46):
CSNK1A1, ALKBH3, PCDH17, TNPO1, TMPRSS11B, OSTM1, CLLU1-AS1, ALDOA, DTX1, CBLB, EDN2, ENTPD7, ESM1, CSRNP3, ANK1, CMC4, TLR4, RNF217, EMCN, ZNF343, LRRC2, SAMD7, KRTAP21-2, FBXL20, SETD7,
SURF4, CMKLR1, VDR, GNG2, ANKRD18A, TRIM27, DNAH3, GPR146, C22orf46P, GBP4, ACVRL1, RNF8, METTL15, B3GALNT1, F2RL1, GJB1, PTPN11, PPP1R3E, TMEM151A, RASSF2, ERP44

Weak evidence from HITS-CLIP, PMID 23313552 (3):
- HNRNPA1 (heterogeneous nuclear ribonucleoprotein A1)
- ZNF208 (zinc finger protein 208)
- HNRNPA1L2 (heterogeneous nuclear ribonucleoprotein A1 like 2)

Weak evidence from HITS-CLIP, PMID 23824327 (110):
TNFRSF13C, ZNF638, HOXB5, PTDSS1, RAP2B, ATP1A3, MGRN1, ASCL1, HIBADH, ATXN1, SOWAHC, NEBL, FRMPD4, ELAVL3, LPP, FAM43B, USF3, SPATS2L, NOL9, NCK1, POLA2, ZFX, DUSP28, GJD3, ADAMTS18,
TADA2A, PLEKHA2, SP140L, TSHZ2, TRIB2, CYLD, IBA57, C15orf61, C1orf115, POLD3, EPHX2, DPF3, ADD1, RGS17, ATP6AP1L, WASF3, RORA, BLOC1S5, NEK9, GALNT13, CEMIP2, EVC2, ZNF283, MTFR1L, PCP4L1,
DR1, ADPRH, LTF, PHF3, COQ7, GIN1, CCL16, TRIB1, TRIM33, DPY19L1, BNC2, ARFGEF3, FAXC, GPC5, SACK1F, ANKRD28, TMLHE, PDE3A, PRRG4, FBXO2, G3BP2, RBM27, RPAP2, MECP2, SPIB,
LINC00598, CDON, CAPN13, NLGN4X, RWDD1, GATD3, SRM, SPOP, IGLON5, ZNF22, TECPR2, UQCRB, FOXO1, SH2D4A, CD55, RAPGEF1, GFRA1, GAPVD1, KLF2, TNS1, CABP7, BICC1, CLNK, LINS1, CAPRIN1,
L2HGDH, EMX2, POU2F1, RALGPS2, PTGDR2, SORD, FGF9, GPHA2, EXOC7, CD200

Weak evidence from HITS-CLIP, PMID 28735896 (2):
NCKAP1, ZSWIM5

Weak evidence from PAR-CLIP, PMID 20371350 (4):
- RAB22A (RAB22A, member RAS oncogene family)
- PRKD1 (protein kinase D1)
- POTEM (POTE ankyrin domain family member M)
- POTEG (POTE ankyrin domain family member G)

Weak evidence from PAR-CLIP, PMID 21572407 (3):
- RPF2 (ribosome production factor 2 homolog)
- ADIPOR2 (adiponectin receptor 2)
- CDK6 (cyclin dependent kinase 6)

Weak evidence from PAR-CLIP, PMID 22012620 (9):
LRRC38, IKZF2, FCGR3B, MTARC1, LSAMP, TBL1XR1, PATZ1, SUZ12, SNRK

Weak evidence from PAR-CLIP, PMID 22100165 (3):
- ATIC (5-aminoimidazole-4-carboxamide ribonucleotide formyltransferase/IMP cyclohydrolase)
- POFUT1 (protein O-fucosyltransferase 1)
- AGO1 (argonaute RISC component 1)

Weak evidence from PAR-CLIP, PMID 22291592 (2):
PRELID2, RREB1

Weak evidence from PAR-CLIP, PMID 23446348 (1):
- ACSL6 (acyl-CoA synthetase long chain family member 6)

Weak evidence from PAR-CLIP, PMID 23592263 (1):
PPP6R1

Weak evidence from PAR-CLIP, PMID 24398324 (1):
CREBBP

Weak evidence from PAR-CLIP, PMID 26701625 (5):
- CXCL5 (C-X-C motif chemokine ligand 5)
- TRAF7 (TNF receptor associated factor 7)
- UBE2D3 (ubiquitin conjugating enzyme E2 D3)
- ZNF704 (zinc finger protein 704)
- ZNF747 (zinc finger protein 747)

Weak evidence from PAR-CLIP, PMID 27292025 (1):
- MDM4 (MDM4 regulator of p53)

microRNA: hsa-miR-942-5p
